GORAB (golgin, RAB6-interacting)
Signalling relations curated in SPIKE. Organism: Homo sapiens.

Interacts with: HAP1 (IP) [PMID 16713569]